Pyridoxine Metabolism in an organism that the file does not name
Subsystem of Published model iPP668, a genome-scale metabolic model of an organism that the file does not name. It holds 1 reaction.
The model file names no subsystems; reactions are grouped by the subsystem or pathway that their identifiers have in BiGG, VMH, KEGG or MetaCyc, so a group may be only a fragment of its pathway.

- 2 h2o + nh4 + 0.5 o2 + pydx <-> 2 h2o2 + pydam in the cytoplasm. Pyridoxal oxidase (EC 1.4.3.5), no gene assigned.